# CCDC196
Organism: Homo sapiens
Identifier: A0A1B0GWI1

Regulation collected from pathway and interaction resources:
Binding partners, no direction known: KRT31 [HuRI, IntAct; PMID 25416956, 32296183]; TXLNB [HuRI, IntAct; PMID 25416956, 32296183]; WASF1 [HuRI, IntAct; PMID 32296183]